Organism: Homo sapiens
Source: DisGeNet, disease

Members (3):
1. GABRA5, GABRB3, GABRG3

Category: Isodicentric Chromosome 15 Syndrome